DNA-directed RNA polymerase III complex
Organism: Saccharomyces cerevisiae S288C
Complex Portal accession: CPX-2660
Also called: Pol III; RNA Polymerase 3; RNA polymerase III
Assembly: Heteroheptadecamer

Catalyzes the transcription of RNA from an DNA template by acting as a nucleotidyl transferase that polymerizes ribonucleotides at the 3-prime end of an RNA transcript. Responsible for the transcription of genes encoding small structured RNAs such as tRNAs, the 7 SL lncRNA, spliceosomal U6 snRNA and ribosomal 5S RNA. Pol III machinery recognizes conserved promoter elements located within the transcribed region, generally the box A and box B sequences, which contribute to the D- and T-loops in the tRNA structure. RPC34, RPC31 and RPC82 play a role in transcription initiation whereas the RPC37-RPC53 heterodimer is crucial for the correct recognition of the termination signals of class III genes. RPC11 is required for RNA cleavage. Pol III is capable of reinitiating transcription more rapidly on the same gene after the first transcription cycle without being released (facilitated reinitiation), resulting in a higher initiation efficiency; this appears to require an RPC11-dependent conformational change of Pol III. The core complex is believed to assemble in the cytoplasm before being transported to the nucleus.

Properties: Molecular weight of = approximately 0.7 MDa. The polymerase consists of a core element with a central large cleft forming the active center. The clamp element is connected to the core through a set of flexible switches and moves to open and close the cleft. The cleft is surrounded by an upper jaw and a lower jaw. The jaws are thought to grab the incoming DNA template. The fork loop 1 interacts with the RNA-DNA hybrid, possibly stabilizing it. The clamp head part of Pol III is enlarged compared to its Pol I (CPX-1664 ) and Pol II (CPX-2662). The depth of the DNA-binding cleft is also increased in comparison to Pol I and Pol II.

Gene Ontology: DNA-directed RNA polymerase activity (GO:0003899); DNA-directed RNA polymerase III complex (GO:0005666); polymerase III regulatory region sequence-specific DNA binding (GO:0000992); transcription elongation from RNA polymerase III promoter (GO:0006383); termination of RNA polymerase III transcription (GO:0006386); single-stranded RNA binding (GO:0003727); nucleus (GO:0005634); transcription initiation from RNA polymerase III promoter (GO:0006384); RNA polymerase III type 2 promoter sequence-specific DNA binding (GO:0001003)

Components:
- magnesium(2+) (CHEBI:18420), 1 copy
- zinc(2+) (CHEBI:29105), 5 copies
- RPO31 (DNA-directed RNA polymerase III subunit RPC1, UniProt P04051), 1 copy
- RPC40 (DNA-directed RNA polymerases I and III subunit RPAC1, UniProt P07703), 1 copy
- RPC31 (DNA-directed RNA polymerase III subunit RPC7, UniProt P17890), 1 copy
- RPB5 (DNA-directed RNA polymerases I, II, and III subunit RPABC1, UniProt P20434), 1 copy
- RPO26 (DNA-directed RNA polymerases I, II, and III subunit RPABC2, UniProt P20435), 1 copy
- RPB8 (DNA-directed RNA polymerases I, II, and III subunit RPABC3, UniProt P20436), 1 copy
- RPB10 (DNA-directed RNA polymerases I, II, and III subunit RPABC5, UniProt P22139), 1 copy
- RET1 (DNA-directed RNA polymerase III subunit RPC2, UniProt P22276), 1 copy
- RPC53 (DNA-directed RNA polymerase III subunit RPC4, UniProt P25441), 1 copy
- RPC19 (DNA-directed RNA polymerases I and III subunit RPAC2, UniProt P28000), 1 copy
- RPC82 (DNA-directed RNA polymerase III subunit RPC3, UniProt P32349), 1 copy
- RPC34 (DNA-directed RNA polymerase III subunit RPC6, UniProt P32910), 1 copy
- RPC25 (DNA-directed RNA polymerase III subunit RPC8, UniProt P35718), 1 copy
- RPC37 (DNA-directed RNA polymerase III subunit RPC5, UniProt P36121), 1 copy
- RPC10 (DNA-directed RNA polymerases I, II, and III subunit RPABC4, UniProt P40422), 1 copy
- RPC17 (DNA-directed RNA polymerase III subunit RPC9, UniProt P47076), 1 copy
- RPC11 (DNA-directed RNA polymerase III subunit RPC10, UniProt Q04307), 1 copy

EC: 2.7.7.6
PDB structures: 5fj9, 5fja, 5fj8, 2ckz
EMDB maps: EMD-3179, EMD-3180, EMD-3178
Evidence: physical interaction evidence used in manual assertion (ECO:0000353); intact:EBI-16185862
References: PMID 23063749